Reaction: water (CHEBI:15377) + phosphonatoenolpyruvate (CHEBI:58702) + carbon dioxide (CHEBI:16526) => hydron (CHEBI:15378) + hydrogenphosphate (CHEBI:43474) + oxaloacetate(2-) (CHEBI:16452)

Catalytic residues:
- Glu506 (Glu506 in PDB 1qb4 chain A): metal ligand
- Asp543 (Asp543 in PDB 1qb4 chain A): metal ligand
- His138 (His138 in PDB 1qb4 chain A): proton acceptor, proton donor
- Arg581 (Arg581 in PDB 1qb4 chain A): electrostatic stabiliser
- Arg713 (Arg713 in PDB 1qb4 chain A): electrostatic stabiliser
- Arg396 (Arg396 in PDB 1qb4 chain A): electrostatic stabiliser

Mechanism proposal 1 (rating 2 of 3): The first chemical step in the proposed mechanism is the nucleophilic attack by bicarbonate to form carboxyphosphate and the enolate of pyruvate. In order to make the phosphorus atom less negative, the positively charged electrostatic pocket formed by three arginine residues allows the dissipation of the negative charges of the phosphate group during the approach. In the second chemical step of the proposed mechanism His138 acts as a base to abstract a proton from carboxyphosphate; CO2 is generated, the hydrophobic environment in the active site pocket may stabilise the CO2 liberated from the carboxyphosphate. Finally the carbon dioxide generated is nucleophilically attacked by enolate of pyruvate to generate oxaloacetate. The phosphate anion abstracts a proton from His138 to form a phosphate group.
Step 1. There is nucleophilic attack from the water molecule to the CO2 molecule forming carbonicacid
Step 2. The carbonic acid is deprotonated, forming a bicarbonate ion.
Step 3. Nucleophilic attack by bicarbonate forms carboxyphosphate and the enolate of pyruvate. In order to make the phosphorus atom less negative, the positively charged electrostatic pocket formed by the arginine residues allows the dissipation of the negative charges of the phosphate group during the approach
Step 4. His 138 acts as a general base abstracting a proton from the carboxyphosphate, this leads to CO2 being released.
Step 5. An aldol addition leads to the phosphoenolpyruvate being carboxylated. The phosphate accepts a proton from His 138.
Chemical components: bimolecular nucleophilic addition, overall product formed, bimolecular nucleophilic substitution, native state of enzyme regenerated, aldol addition, decarboxylation, overall reactant used, proton transfer
References: (PMID:12781768)

The enzyme is phosphoenolpyruvate carboxylase (EC 4.1.1.31), M-CSA entry 857. Reference protein: ppc (P00864) of Escherichia coli (strain K12).
Phosphoenolpyruvate carboxylase (PEPC) catalyses the irreversible carboxylation of phosphoenolpyruvate (PEP) to form oxaloacetate (OAA) and Pi using divalent Mg(II) or Mn(II) as a cofactor. The active species for initial carboxylation is not carbon dioxide but the chemically less reactive bicarbonate anion, which dominates in the cytoplasm where PEPC functions. The enzyme is present in all photosynthetic organisms, including higher plants, green algae, cyanobacteria and photosynthetic bacteria, and most nonphotosynthetic bacteria and protozoa, but is notably absent from animals, fungi, and yeasts. PEPC primarily plays an anaplerotic role by replenishing C4-dicarboxylic acids utilised for both energy and biosynthetic metabolisms.
